Possible Homo sapiens genes, matched automatically to the figure's text: NGF, BMP7, VIT

Caption: Newly synthesized FGFR1 can enter either the constitutive membrane pathway or regulated nuclear pathway in membrane pathway the receptor is processed and glycosylated in Golgi and accumulates in plasma membrane. In the nuclear pathway, an atypical transmembrane domain in FGFR1 allows newly translated immobile receptor to be released from the pre‐Golgi membrane into cytosol generating a highly mobile protein in a process that involves proteasomes and is facilitated by the FGF‐2 ligand, and ribosomal S6 kinase (Dunham‐Ems et al., , ). The nuclear transport of FGFR1 is mediated by importin‐β (Reilly and Maher, ). The nuclear accumulation of the hypoglycosylated nuclear form of FGFR1 (nFGFR1) is stimulated by a variety of developmental signals, including various growth factors (i.e., EGF, NGF, BDNF, BMP), vitamins D and retinoids, hormones, and neurotransmitters, calcium, cyclic AMP, and is inhibited by cell contact receptors. This is the reason that this pathway is referred to as integrative signaling (Stachowiak et al., ). FRET and co‐immunoprecipitation assays show that the NLS containing 23 kDa FGF‐2 interacts with nFGFR1 during nuclear transport and in the nucleus while, 18 kDa FGF‐2, which lacks a bipartite NLS, interacts with FGFR1 only in the cytoplasm (Dunham‐Ems et al., ). Biophotonic assays, including FLIP and FRAP, have demonstrated that cytoplasmic FGFR1 exists in three separate populations: (1) an immobile, newly synthesized Endoplasmic Reticulum (ER) population; (2) a highly mobile, non‐glycosylated, cytosolic population; and (3) a slowly diffusing, membrane receptor population (Dunham‐Ems et al., ). Nuclear accumulation of FGFR1 in live cells is promoted by an accelerated cytoplasmic to nuclear import, as well by as a reduced nuclear to cytoplasmic export (Lee et al., , ; Stachowiak et al., ). In addition, activation of cell surface FGFR1 by FGF‐2 induces FGFR1 internalization, which is dependent upon the ARF6, Dynamin2 and Rab5 endocytic machinery, and is inhibited by cell surface E‐cadherin adhesion complexes (Bryant and Stow, ). Once internalized, FGFR1 may be released from endosomes, or trafficked in a retrograde fashion to the ER/Golgi for cytoplasmic release via the RSK1‐associated pathway.
Paper: Evidence‐Based Theory for Integrated Genome Regulation of Ontogeny—An Unprecedented Role of Nuclear FGFR1 Signaling. Michal K. Stachowiak, et al. J Cell Physiol. 2016 Jun;231(6):1199-1218. PMC5067692, Figure 1
Pathway figure: Newly synthesized FGFR1 can enter either the constitutive membrane pathway or regulated nuclear pathway in membrane pathway the receptor is processed and glycosylated in Golgi and accumulates in plasma membrane
